Curated chemical-gene interactions, Comparative Toxicogenomics Database
Organism: Mus musculus

The compound binds to protein:
- Drd1, Drd2 (PMID 9808703)

Compound: Aprindine (MeSH D001073)
